Transport, Mitochondrial in Plasmodium knowlesi strain H
Subsystem of iAM_Pk459, a genome-scale metabolic model of Plasmodium knowlesi strain H. It holds 23 reactions and 9 genes.
The model file names no subsystems; reactions are grouped by the subsystem or pathway that their identifiers have in BiGG, VMH, KEGG or MetaCyc, so a group may be only a fragment of its pathway.

1. S adenosyl L homocysteine reversible transport  mitochondrial
   S-Adenosyl-L-homocysteine [cytosol] <-> S-Adenosyl-L-homocysteine [mitochondria]

2. Dicarboxylate/tricarboxylate carrier (mal:akg), mitochondrial
   2-Oxoglutarate [mitochondria] + L-Malate [cytosol] <-> 2-Oxoglutarate [cytosol] + L-Malate [mitochondria]
   Genes: PKNH_1317900

3. S Adenosyl L methionine reversible transport  mitochondrial
   S-Adenosyl-L-methionine [cytosol] <-> S-Adenosyl-L-methionine [mitochondria]
   Genes: PKNH_1460700

4. ADP/ATP transporter, mitochondrial, EC 2.7.4.6
   ADP [cytosol] + ATP [mitochondria] <-> ADP [mitochondria] + ATP [cytosol]
   Genes: PKNH_0621800 or PKNH_0205300 or PKNH_1102500

5. Iron  II  transport
   Fe2+ [mitochondria] <-> Fe2+ [cytosol]

6. Glutathione(ox)transport,mitochondrial
   Oxidized glutathione [cytosol] <-> Oxidized glutathione [mitochondria]

7. Mitochondrial Carrier (MC) TCDB:2.A.29.21.1
   GDP [mitochondria] + GTP [cytosol] <-> GDP [cytosol] + GTP [mitochondria]
   Genes: PKNH_0205300 or PKNH_1102500

8. H2O transport  mitochondrial
   H2O [cytosol] <-> H2O [mitochondria]

9. NH3 mitochondrial transport
   Ammonium [cytosol] <-> Ammonium [mitochondria]

10. O2 transport  diffusion
   O2 [cytosol] <-> O2 [mitochondria]

11. Pyruvate mitochondrial transport via proton symport
   H+ [cytosol] + Pyruvate [cytosol] <-> H+ [mitochondria] + Pyruvate [mitochondria]
   Genes: PKNH_1210600 or PKNH_1260600

12. CO2 transport  diffusion   mitochondrial
   CO2 [cytosol] <-> CO2 [mitochondria]

13. CoA transporter  mitochondrial   irreversible
   CoA [cytosol] <-> CoA [mitochondria]

14. Farnesyl diphosphate transport  mitochondrial
   Farnesyl diphosphate [cytosol] <-> Farnesyl diphosphate [mitochondria]

15. Glycerol transport
   Glycerol [cytosol] <-> Glycerol [mitochondria]

16. Glycine passive transport to mitochondria
   Glycine [cytosol] <-> Glycine [mitochondria]

17. Protoheme transport (mitochondria)
   Protoheme [mitochondria] <-> Protoheme [cytosol]

18. Transport reaction
   L-Serine [cytosol] <-> L-Serine [mitochondria]

19. 4 Hydroxybenzoate mitochondrial transport
   4-Hydroxybenzoate [cytosol] <-> 4-Hydroxybenzoate [mitochondria]

20. Acetyl-CoATransporter(mito/cytosol)
   Acetyl-CoA [cytosol] <-> Acetyl-CoA [mitochondria]
   Genes: PKNH_0621300

21. Mitochondrial Carrier (MC) TCDB:2.A.29.7.2
   Citrate [cytosol] + Succinate [mitochondria] <-> Citrate [mitochondria] + Succinate [cytosol]
   Genes: PKNH_1443000

22. Citrate transport  mitochondrial
   Citrate [cytosol] + Isocitrate [mitochondria] <-> Citrate [mitochondria] + Isocitrate [cytosol]
   Genes: PKNH_1443000

23. Citratetransporter,mitochondrial
   Citrate [mitochondria] <-> Citrate [cytosol]
   Genes: PKNH_1443000

Genes: PKNH_1317900, PKNH_1460700, PKNH_0621800, PKNH_0205300, PKNH_1102500, PKNH_1210600, PKNH_1260600, PKNH_1443000, PKNH_0621300